Pathway figure: Sphingolipid biosynthesis in fungi
Paper: Sphingolipidomics: An Important Mechanistic Tool for Studying Fungal Pathogens. Ashutosh Singh, et al. Front Microbiol. 2016;7:501. PMC4830811, FIGURE 2

Caption: Sphingolipid biosynthesis in fungi. (A) Scheme of fungal sphingolipid biosynthetic pathway. Enzymatic steps with reverse reaction shown in brackets are as follows: (1) Serine C-palmitoyl transferase; (2) 3-ketosphinganine reductase; (3) Dihydrosphingosine kinase [Dihydrosphingosine-1P-phosphatase]; (4) Long-chain base (LCB) phosphate lyase; (5) Dihydroceramide synthase; (6) Dihydroceramide C4 desaturase; (7) Ceramidase [Ceramide synthase]; (8) Sphingosine kinase [Sphingosine-1P-phosphatase]; (9) Ceramide C8 desaturase; (10) Sphingolipid C9 methyltransferase (Smt1); (11) Hexosyl ceramide synthase [Hexosyl ceramidase]; (12) Dihydrosphingosine C4-hydroxylase (13) Phytosphingosine kinase [Phytosphingosine -1P-phosphatase]; (14) Ceramide synthase [Ceramidase]; (15) Sphingolipid α-hydroxylase; (16) IPC synthase; (17) IPC mannosyl transferase; (18) Inositolphosphotransferase; (19) Inositol phosphosphingolipid phospholipase C. Major sphingoid backbone in fungi is composed of 18 C-atoms (shown in blue) and the fatty acyls attached to various sphingolipids comprise of 16–26 C-atoms (shown in red). Putative conversion steps of dihydroceramide to phytoceramide and to IPC are represented by dashed arrows. (B) Structure of fungal glucosylceramide. Long chain sphingoid backbone amide linked to a fatty acyl and linked by β-glycosidic bond to a polar head group (glucose) at C1 position. Unique features of fungal glucosylceramide are: Δ4 and Δ8 double bonds in the sphingoid backbone (shown in green), 9-methylation in the sphingoid backbone (shown in yellow), α-hydroxyl fatty acyl (shown in orange) and hydroxyl groups in the hexose moiety (shown in blue). (C) Structure of fungal IPC. The distinguished features of IPC’s in fungi are: C3-hydroxylation of sphingoid backbone and α-hydroxyl fatty acyl (both shown in orange), phosphate linked inositol group (shown in grey). ‘R’ represents 16–24 carbons in the fatty acyl chain.
